Pathway figure: GPR39 in Neurovascular Homeostasis and Disease
Paper: Role of GPR39 in Neurovascular Homeostasis and Disease. Yifan Xu, et al. Int J Mol Sci. 2021 Aug;22(15):8200. PMC8346997, F2
Text mining of the figure suggests these Homo sapiens genes: GPR39, RHO, SRF, SAMD9L, BDNF
Text mining of the figure suggests these Mus musculus genes: Gpr39, Rho, ac, gs, Gs, Srf, mn, ci, Bdnf

Caption: GPR39 signaling cascade in neural pathology. GPR39 activation by ligands activate the Gαq and Gαs pathways. Gαq activation results in PIP2 cleaving to release membrane-bound DAG and cytosolic IP3, resulting in calcium release from ER to increase KCC2 and promote GABAergic tone, increase NHE1 activity to maintain pH, and increase 2-AG synthesis to increase presynaptic CB1R activity. ERK1/2 activation from this signaling pathway has been shown to inhibit clusterin, a protein associated with Alzheimer’s disease. Gαs signaling increases cAMP levels and CRE-dependent transcription, including BDNF and TrkB, which are associated with improved memory and decreased depression. This pathway is inhibited through PKA by PKIB from the constitutive pathway of GPR39, which is coordinated through Gα12/13 and Rho kinases for SRE-dependent transcription, promoting anti-oxidative and anti-inflammatory activity. The constitutive pathway also has negative feedback for GPR39 expression through ROCK, resulting in desensitization and internalization of the receptor to prevent over-excitation.
